Ortholog: metabotropic glutamate receptor 6
KEGG ortholog K04608
Symbol: GRM6

Pathways:
  Phospholipase D signaling pathway (map04072)
  Neuroactive ligand-receptor interaction (map04080)
  Neuroactive ligand signaling (map04082)
  Glutamatergic synapse (map04724)

Diseases:
  Congenital stationary night blindness (H00787)

Functional classification:
  KEGG Orthology (KO) > Brite Hierarchies > Protein families: metabolism > Protein phosphatases and associated proteins
  KEGG Orthology (KO) > Brite Hierarchies > Protein families: signaling and cellular processes > G protein-coupled receptors
  Protein phosphatases and associated proteins > Protein serine/threonine phosphatases > Phosphoprotein phosphatases (PPPs) > Protein phosphatase-1 > PP1-interacting proteins (PIPs)
  G protein-coupled receptors > Metabotropic glutamate receptor family > Glutamate (metabotropic)

Genes in model organisms:
  Homo sapiens (human): GRM6, GRM7, GRM8
  Mus musculus (house mouse): Grm6
  Rattus norvegicus (rat): Grm6
  Danio rerio (zebrafish): grm6b, grm6a

Cross-references:
  GO: 0001642

References:
  Devi S et al. Metabotropic glutamate receptor 6 signaling enhances TRPM1 calcium channel function and increases melanin content in human melanocytes. Pigment Cell Melanoma Res 26:348-56 (2013) doi:10.1111/pcmr.12083
  Hashimoto T et al. The whole nucleotide sequence and chromosomal localization of the gene for human metabotropic glutamate receptor subtype 6. Eur J Neurosci 9:1226-35 (1997) PMID:9215706
